A lipid-related gene of Rattus norvegicus (LIPID MAPS Proteome Database).

Summary: human homolg suppresses G-protein and mitogen-activated protein kinase mediated signal transduction [RGD, Feb 2006]
GO process: cullin deneddylation (IEA)
GO component: COP9 signalosome (IEA); cytoplasm (IEA)
Domains: 26S_proteasome_reg_su-Rpn7; PCI_dom; Tetratricopeptide-like helical domain; Winged helix-turn-helix DNA-binding domain

This is Gps1, G protein pathway suppressor 1 (Rattus norvegicus).